Reaction: reduced [NADPH--hemoprotein reductase] (MNXM1090405) + ferruginol (MNXM53319) + O2 (MNXM735438) = oxidized [NADPH--hemoprotein reductase] (MNXM1090406) + salviol (MNXM745646) + H2O (WATER)
Not balanced or not checked.
Compounds:
- reduced [NADPH--hemoprotein reductase] (MNXM1090405; rheaG:11964)
- ferruginol (MNXM53319; chebi:78274), C20H30O, charge 0, SMILES CC(C)C1=C(O)C=C2C(=C1)CC[C@H]1C(C)(C)CCC[C@]21C
- O2 (MNXM735438; chebi:15379), O2, charge 0, SMILES O=O
- oxidized [NADPH--hemoprotein reductase] (MNXM1090406; rheaG:11965)
- salviol (MNXM745646; chebi:138944), C20H30O2, charge 0, SMILES CC(C)C1=C(O)C=C2C(=C1)CC[C@H]1C(C)(C)C[C@H](O)C[C@]21C
- H2O (WATER; mnx:WATER), H2O, charge 0, SMILES [H]O[H]

The same reaction in each source database:
- Rhea: ferruginol + reduced [NADPH--hemoprotein reductase] + O2 = salviol + oxidized [NADPH--hemoprotein reductase] + H2O + H(+)

Names: salviol synthase
EC numbers: 1.14.14.62 (salviol synthase)
Source identifiers: Rhea 55436
MetaNetX MNXR170500
